Predicted human protein complexes, hu.MAP 2.0, confidence level 5 of 5 (1 is the highest)

Complex 01291: METRNL, HAPLN3, METRN, LOXL1, CHAC2, GPX3, A2M, PZP
Complex 01293: DEPDC5, NPRL3, NPRL2, BMT2, SZT2
Complex 01294: ATF6B, TEX15
Complex 01296: CCDC116, PAPSS1, PAPSS2
Complex 01297: CCDC102A, LAMTOR4, INCENP, AURKC, AURKB, CDCA8, BIRC5
Complex 01298: SLC25A41, LRRC59, EPS15, FCHO2, FCHO1, DAB2, CZIB, CLTC
Complex 01299: WDR4, DPP8
Complex 01309: CCDC127, PDXDC1, SAMM50, CARD19, CHCHD6, CHCHD3, POMT1, CD244, MTX3, IMMT, MTX2
Complex 01311: LYRM4, NFS1, GPX7, CDNF
Complex 01314: FAM210A, CD300C
Complex 01316: SLC25A35, ACAD10, LPAR4
Complex 01322: TSPAN11, ESYT1, ITGA7, ITGA6
Complex 01324: LRPPRC, CTNND1, SLIRP, SFXN1, GCN1, CDH1
Complex 01327: SPECIALin_UniProt_but_no_gene, DNAJB8, RNF115, DNAJB2, HSPA1B, RLIM, CPZ
Complex 01332: MBLAC1, H1-7
Complex 01334: KCNA3, KCNA6, KCNA5, DOLK
Complex 01336: TERF2IP, DCLRE1B, CCDC106, PINX1, TERF2, ARL4D, TERF1, TINF2, POT1, ACD
Complex 01337: UBE2A, PLCG1, RGPD4, DOK2
Complex 01351: INHA, CALR
Complex 01353: SYPL1, VAMP2
Complex 01358: SMARCAL1, ZC3H12C, ECPAS, NPY2R, ARMC6, SCO2
Complex 01359: UQCRFS1, NDUFA2, WNT9B, VDAC1, TSPO
Complex 01361: COL12A1, COL14A1, COL4A1, TIMP2, TIMP1, MMP9, MMP2
Complex 01362: ZNF692, SPRED2, STAT1, STAT2, WARS2, IRF9, DPP9
Complex 01363: NCAPH2, NCAPD2, NCAPG2, NCAPD3, EXPH5, NCAPG, NCAPH, SMC2, SMC4
Complex 01365: TMEM109, TMEM43, BRI3BP, MMGT1
Complex 01368: SMN1;SMN2, C11orf68, SNRNP70, GEMIN5, GEMIN7, GEMIN6, GEMIN2, GEMIN8, GEMIN4, STRAP, KLHL8, LSM11, ZNFX1, SFXN1, RIPK2, DDX20, LARP6, CSDE1, SZRD1, SMN1
Complex 01369: MINPP1, CDCP1, PDIA6, VWA1
Complex 01371: PPP4R1, CHEK1, CCDC6, LZTS3, NAT9, EHD2
Complex 01372: PPP1R1A, NIT2, TNN
Complex 01376: WIPF2, WIPF1, WIPF3, NCK1, WASL, MEA1
Complex 01380: ZBTB25, ZNF639, ZBTB2, PIPOX, ELP4, ELP6, ELP5
Complex 01383: C1QTNF2, UBE2Q1, COL6A2, EGLN2
Complex 01384: ZNF669, FBXW8, LRRN2
Complex 01385: ZNF512B, PABIR2, TJAP1, HOXC6, MRTFB, FHL3
Complex 01387: CCDC12, CACTIN, NUDCD1, STEEP1, FAM32A, RAB43, SDE2, SLU7, DHX8
Complex 01388: ADAMTS1, PRSS50, PRSS46P
Complex 01389: TRIM41, GLCCI1, THAP12, ZNF574
Complex 01399: TMEM179B, GPR52
Complex 01400: CCDC126, SPATA19, FITM2, GPM6A, MGAT5, MFF